Signed signalling graph, receptors to effectors. Organism: Homo sapiens.

TUBA1B (any of TUBA1B, TUBA3E, TUBA3D, TUBA8, TUBA4A, TUBA3C, TUBA1A, TUBAL3, TUBA1C) activates (+) ARHGEF2
CDH1 PRKCA activates (+) CTNNB1
CTNNB1 activates (+) Wnt signaling pathway
CD14 activates (+) TLR4
TLR4 activates (+) Inflammatory response
NCK1 (any of NCK1, NCK2) activates (+) WAS
WAS (any of WAS, WASL) activates (+) ARPC5
ARPC5 (any of ARPC5, ARPC4, ARPC3, ARPC1B, ARPC2, ARPC1A, ARPC5L) activates (+) ACTB
TUBB3 (any of TUBB3, TUBB4A, TUBB4B, TUBB, TUBB8, TUBB2B, TUBB2A, TUBB1, TUBB6) activates (+) ARHGEF2
ARHGEF2 activates (+) RHOA
RHOA activates (+) ROCK1
ROCK1 (any of ROCK1, ROCK2) activates (+) Apoptosis / Biological rhythms

Genes (40): ACTB, ACTG1, ARHGEF2, ARPC1A, ARPC1B, ARPC2, ARPC3, ARPC4, ARPC5, ARPC5L, CD14, CDH1, CTNNB1, NCK1, NCK2, PRKCA, RHOA, ROCK1, ROCK2, TLR4, TUBA1A, TUBA1B, TUBA1C, TUBA3C, TUBA3D, TUBA3E, TUBA4A, TUBA8, TUBAL3, TUBB, TUBB1, TUBB2A, TUBB2B, TUBB3, TUBB4A, TUBB4B, TUBB6, TUBB8, WAS, WASL

Pathway: Pathogenic Escherichia coli infection